NVL (nuclear VCP-like)
Signalling relations curated in SPIKE. Organism: Homo sapiens.

Interacts with: CRMP1 (IP) [PMID 16169070]